C19orf25 (chromosome 19 open reading frame 25)
Signalling relations curated in SPIKE. Organism: Homo sapiens.

- Interacts with: ZW10 (Y2H) [PMID 17145710]; CEP170P1 (Y2H) [PMID 17145710]